Reaction: F1alpha [side 1] = F1alpha [side 2]
Mass and charge balanced. Transport between compartments.
Compounds:
- F1alpha (MNXM8598; biggM:f1a)

The same reaction in each source database:
- BiGG: F1alpha [model boundary] = F1alpha [extracellular]
- BiGG: F1alpha [lysosome] = F1alpha [extracellular]
- BiGG: F1alpha [Golgi] = F1alpha [extracellular]
- BiGG: F1alpha [lysosome] = F1alpha [Golgi]

Names: Exchange of F1Alpha (Mucin O-Glycan); Transport of F1Alpha, Lysosomal; Transport of F1Alpha, Golgi Apparatus; F1alpha transport (from golgi to lysosome)

Source identifiers: BiGG EX_f1a_e, BiGG F1Ate, BiGG F1Ate2, BiGG F1Atg
MetaNetX MNXR99060
